MNXR102523: Aminophospholipid translocase (pg1819Z160), extracellular

Reaction: Phosphatidylglycerol (1-(9Z)-octadecenoyl,2-hexadecanoyl, 18:1(9Z)/16:0) (MNXM146218) [side 1] + H(+) (MNXM1) [side 2] + ADP (MNXM40333) [side 2] + phosphate (MNXM9) [side 2] = Phosphatidylglycerol (1-(9Z)-octadecenoyl,2-hexadecanoyl, 18:1(9Z)/16:0) (MNXM146218) [side 2] + ATP (MNXM3) [side 2] + H2O (WATER) [side 2]
Mass and charge balanced. Transport between compartments.
Compounds:
- Phosphatidylglycerol (1-(9Z)-octadecenoyl,2-hexadecanoyl, 18:1(9Z)/16:0) (MNXM146218; biggM:pg1819Z160)
- H(+) (MNXM1; mnx:PROTON), H, charge 1, SMILES [H+]
- ADP (MNXM40333; chebi:456216), C10H12N5O10P2, charge -3, SMILES NC1=NC=NC2=C1N=CN2[C@@H]1O[C@H](COP(=O)([O-])OP(=O)([O-])[O-])[C@@H](O)[C@H]1O
- phosphate (MNXM9; chebi:43474), HO4P, charge -2, SMILES [H]OP(=O)([O-])[O-]
- ATP (MNXM3; chebi:30616), C10H12N5O13P3, charge -4, SMILES NC1=NC=NC2=C1N=CN2[C@@H]1O[C@H](COP(=O)([O-])OP(=O)([O-])OP(=O)([O-])[O-])[C@@H](O)[C@H]1O
- H2O (WATER; mnx:WATER), H2O, charge 0, SMILES [H]O[H]

The same reaction in each source database:
- BiGG PG1819Z160t (Aminophospholipid translocase (pg1819Z160), extracellular): ADP C10H12N5O10P2 [cytosol] + H+ [cytosol] + Phosphate [cytosol] + Phosphatidylglycerol (1-(9Z)-octadecenoyl,2-hexadecanoyl, 18:1(9Z)/16:0) [extracellular] = ATP C10H12N5O13P3 [cytosol] + H2O H2O [cytosol] + Phosphatidylglycerol (1-(9Z)-octadecenoyl,2-hexadecanoyl, 18:1(9Z)/16:0) [cytosol]
- ModelSEED rxn34443 (Aminophospholipid translocase (pg1819Z160), extracellular; Aminophospholipid translocase (pg1819Z160); R_PG1819Z160t): H2O [inside] + ATP [inside] + Phosphatidylglycerol (1-(9Z)-octadecenoyl,2-hexadecanoyl, 18:1(9Z)/16:0) [inside] = ADP [inside] + Phosphate [inside] + H+ [inside] + Phosphatidylglycerol (1-(9Z)-octadecenoyl,2-hexadecanoyl, 18:1(9Z)/16:0) [outside]
